Relations of Homo sapiens KRT20 in PhosphoSitePlus, through Pathway Commons

KRT20 has its phosphorylation controlled by MAPKAPK2 [PMID 16554440, 16608857, 20724476, 24670416, 27251275]; PRKCA [PMID 16554440, 16608857, 20724476, 24670416, 27251275].